Regulon: RbsR regulon
Species: Burkholderia xenovorans LB400
Database: RegPrecise 3
Biological process: Ribose utilization
Effector: Ribose
Regulator family: LacI
Regulator locus tag: Bxe_A2000
Regulog: RbsR - Burkholderia
Regulator type: Transcription factor
Regulation mode: repressor
Size: 4 genes in 1 operons
Method: comparative genomics reconstruction; positions are relative to the first gene's start codon

Regulated operons:
Operon rbsB-rbsA-rbsC-rbsR
  Site: CCTCGCAAACGTTTGCGCGC at -84 (score 6.5)
  rbsB (Bxe_A1997): Ribose ABC transport system, periplasmic ribose-binding protein RbsB (TC 3.A.1.2.1)
  rbsA (Bxe_A1998): Ribose ABC transport system, ATP-binding protein RbsA (TC 3.A.1.2.1)
  rbsC (Bxe_A1999): Ribose ABC transport system, permease protein RbsC (TC 3.A.1.2.1)
  rbsR (Bxe_A2000): Transcriptional repressor of ribose utilization, LacI family
